MNXR152917: Hexosaminidase

Reaction: 2 N-acetyl-D-glucosamine (MNXM1105935) = Chitobiose (MNXM731383) + H2O (WATER)
Not balanced or not checked.
EC numbers: 3.2.1.52 (beta-N-acetylhexosaminidase)

The same reaction in each source database:
- BiGG HXAD (Hexosaminidase): 2 N-Acetyl-D-glucosamine = H2O H2O + Chitobiose C16H28N2O11
